Pathway: selenocysteinyl-tRNA(Sec) biosynthesis
Organism: Francisella tularensis subsp. tularensis (strain FSC 198)

Class: Aminoacyl-tRNA biosynthesis

Sub-pathway: L-seryl-tRNA(Sec) from L-serine and tRNA(Sec)
Step 1 of 1: Serine--tRNA ligase, gene serS (FTF1330), UniProt Q14GR3, EC 6.1.1.11
  tRNA(Ser) + L-serine + ATP = L-seryl-tRNA(Ser) + AMP + diphosphate + H(+) [RHEA:12292]
  tRNA(Sec) + L-serine + ATP = L-seryl-tRNA(Sec) + AMP + diphosphate + H(+) [RHEA:42580]
  Location: Cytoplasm
  Function: Catalyzes the attachment of serine to tRNA(Ser). Is also able to aminoacylate tRNA(Sec) with serine, to form the misacylated tRNA L-seryl-tRNA(Sec), which will be further converted into selenocysteinyl-tRNA(Sec).
  Evidence for the pathway: by sequence model
